Curated chemical-gene interactions, Comparative Toxicogenomics Database
Organism: Bos taurus

Effects on cell and tissue processes:
- the compound inhibits the reaction [ethyl methylphosphonic acid analog results in decreased cholinesterase activity], in Brain (PMID 27387540)
- the compound inhibits the reaction [isopropyl methylphosphonic acid analog results in decreased cholinesterase activity], in Brain (PMID 27387540)

Compound: Oximes (MeSH D010091)
